One subsystem of OptFlux repository model iCyp752, a genome-scale metabolic model of an organism that the file does not name: 56 reactions and 31 genes.
The model file names no subsystems; reactions are grouped by the subsystem or pathway that their identifiers have in BiGG, VMH, KEGG or MetaCyc, so a group may be only a fragment of its pathway.

1. ATP:nucleoside-diphosphate phosphatransferase, EC 2.7.4.6
   ATP + UDP <-> ADP + UTP  (cytosol)
   Genes: PCC8801_2188

2. UTP:ammonia ligase(ADP-forming), EC 6.3.4.2
   NH3 + ATP + UTP -> 2 H+ + ADP + Phosphate + CTP  (cytosol)
   Genes: PCC8801_0546

3. CTP phosphohydrolase, EC 3.6.1.15
   H2O + CTP -> H+ + Phosphate + CDP  (cytosol)
   Genes: PCC8801_1366

4. ATP:CMP phosphotransferase, EC 2.7.4.14
   ATP + CMP <-> ADP + CDP  (cytosol)
   Genes: PCC8801_1080

5. ATP:nucleoside-diphosphate phosphatransferase, EC 2.7.4.6
   ATP + CDP <-> ADP + CTP  (cytosol)
   Genes: PCC8801_2188

6. CTP pyrophosphohydrolase, EC 3.6.1.-, 3.6.1.65, 3.6.1.8
   H2O + CTP -> H+ + PPi + CMP  (cytosol)
   Genes: PCC8801_0199

7. 2'-Deoxycytidine diphosphate:oxidized-thioredoxin 2'-oxidoreductase, EC 1.17.4.1
   trdrd + CDP -> H2O + trdox + dCDP  (cytosol)
   Genes: PCC8801_4301 and PCC8801_4305

8. ATP:CMP phosphotransferase, EC 2.7.4.14
   ATP + dCMP <-> ADP + dCDP  (cytosol)
   Genes: PCC8801_1080

9. ATP:nucleoside-diphosphate phosphatransferase, EC 2.7.4.6
   ATP + dCDP <-> ADP + dCTP  (cytosol)
   Genes: PCC8801_2188

10. dCTP nucleotidohydrolase, EC 3.6.1.12
   H2O + dCTP -> H+ + PPi + dCMP  (cytosol)
   Genes: PCC8801_0199

11. dCMP aminohydrolase, EC 3.5.4.12
   H2O + H+ + dCMP -> NH3 + dUMP  (cytosol)
   Genes: PCC8801_1242

12. ATP:dTMP phosphotransferase, EC 2.7.4.4
   ATP + dUMP <-> ADP + dUDP  (cytosol)
   Genes: PCC8801_1250

13. ATP:nucleoside-diphosphate phosphatransferase, EC 2.7.4.6
   ATP + dUDP <-> ADP + dUTP  (cytosol)
   Genes: PCC8801_2188

14. dUTP nucleotidohydrolase, EC 3.6.1.23
   H2O + dUTP -> H+ + PPi + dUMP  (cytosol)
   Genes: PCC8801_0199

15. 5,10-Methylenetetrahydrofolate:dUMP C-methyltransferase, EC 2.1.1.45
   5-10-Methylenetetrahydrofolate + dUMP -> Dihydrofolate + dTMP  (cytosol)
   Genes: PCC8801_1245

16. 5'-nucleotidase (dTMP), EC 3.1.3.5
   H2O + dTMP -> H+ + Phosphate + Thymidine  (cytosol)
   Genes: PCC8801_0825

17. ATP:dTMP phosphotransferase, EC 2.7.4.9
   ATP + dTMP <-> ADP + dTDP  (cytosol)
   Genes: PCC8801_1250

18. ATP:nucleoside-diphosphate phosphatransferase, EC 2.7.4.6
   ATP + dTDP <-> ADP + TTP  (cytosol)
   Genes: PCC8801_2188

19. dTTP:cytidine 5'-phosphotransferase, EC 2.7.1.48
   TTP + Cytidine -> CMP + dTDP  (cytosol)
   Genes: PCC8801_0464

20. dTTP:uridine 5'-phosphotransferase, EC 2.7.1.48
   TTP + Uridine -> UMP + dTDP  (cytosol)
   Genes: PCC8801_0464

21. ATP:nucleoside-phosphate phosphotransferase, EC 2.7.4.14, 2.7.4.22
   ATP + UMP <-> ADP + UDP  (cytosol)
   Genes: PCC8801_2559 or PCC8801_1080

22. 5'-nucleotidase (UMP), EC 3.1.3.5
   H2O + UMP -> H+ + Phosphate + Uridine  (cytosol)
   Genes: PCC8801_0825

23. dUTP:uridine 5'-phosphotransferase, EC 2.7.1.48
   Uridine + dUTP -> UMP + dUDP  (cytosol)
   Genes: PCC8801_0464

24. dCTP:uridine 5'-phosphotransferase, EC 2.7.1.48
   Uridine + dCTP -> UMP + dCDP  (cytosol)
   Genes: PCC8801_0464

25. dGTP:uridine 5'-phosphotransferase, EC 2.7.1.48
   Uridine + dGTP -> UMP + dGDP  (cytosol)
   Genes: PCC8801_0464

26. dATP:uridine 5'-phosphotransferase, EC 2.7.1.48
   Uridine + dATP -> UMP + dADP  (cytosol)
   Genes: PCC8801_0464

27. ITP:uridine 5'-phosphotransferase, EC 2.7.1.48
   Uridine + ITP -> UMP + IDP  (cytosol)
   Genes: PCC8801_0464

28. UTP:uridine 5'-phosphotransferase, EC 2.7.1.48
   UTP + Uridine -> UDP + UMP  (cytosol)
   Genes: PCC8801_0464

29. GTP:uridine 5'-phosphotransferase, EC 2.7.1.48
   GTP + Uridine -> GDP + UMP  (cytosol)
   Genes: PCC8801_0464

30. ATP:uridine 5'-phosphotransferase, EC 2.7.1.48
   ATP + Uridine -> ADP + UMP  (cytosol)
   Genes: PCC8801_0464

31. 5'-nucleotidase (dUMP), EC 3.1.3.5
   H2O + dUMP -> H+ + Phosphate + Deoxyuridine  (cytosol)
   Genes: PCC8801_0825

32. dUTP:cytidine 5'-phosphotransferase, EC 2.7.1.48
   Cytidine + dUTP -> CMP + dUDP  (cytosol)
   Genes: PCC8801_0464

33. 5'-nucleotidase (dCMP), EC 3.1.3.5
   H2O + dCMP -> H+ + Phosphate + Deoxycytidine  (cytosol)
   Genes: PCC8801_0825

34. dCTP:cytidine 5'-phosphotransferase, EC 2.7.1.48
   Cytidine + dCTP -> CMP + dCDP  (cytosol)
   Genes: PCC8801_0464

35. TRDR, EC 1.8.1.9
   H+ + NADPH + trdox -> NADP + trdrd  (cytosol)
   Genes: PCC8801_2343

36. 2'-Deoxyuridine 5'-diphosphate:oxidized-thioredoxin, EC 1.17.4.1
   UDP + trdrd -> H2O + trdox + dUDP  (cytosol)
   Genes: PCC8801_4301 and PCC8801_4305

37. UTP:ammonia ligase(ADP-forming), EC 6.3.4.2
   H2O + ATP + L-Glutamine + UTP -> L-Glutamate + 2 H+ + ADP + Phosphate + CTP  (cytosol)
   Genes: PCC8801_0546

38. Uridine triphosphate pyrophosphohydrolase, EC 3.6.1.19
   H2O + UTP -> H+ + PPi + UMP  (cytosol)
   Genes: PCC8801_0199

39. UTP:cytidine 5'-phosphotransferase, EC 2.7.1.48
   UTP + Cytidine -> UDP + CMP  (cytosol)
   Genes: PCC8801_0464

40. 5'-nucleotidase (CMP), EC 3.1.3.5
   H2O + CMP -> H+ + Phosphate + Cytidine  (cytosol)
   Genes: PCC8801_0825

41. dGTP:cytidine 5'-phosphotransferase, EC 2.7.1.48
   Cytidine + dGTP -> CMP + dGDP  (cytosol)
   Genes: PCC8801_0464

42. dATP:cytidine 5'-phosphotransferase, EC 2.7.1.48
   Cytidine + dATP -> CMP + dADP  (cytosol)
   Genes: PCC8801_0464

43. ITP:cytidine 5'-phosphotransferase, EC 2.7.1.48
   Cytidine + ITP -> CMP + IDP  (cytosol)
   Genes: PCC8801_0464

44. GTP:cytidine 5'-phosphotransferase, EC 2.7.1.48
   GTP + Cytidine -> GDP + CMP  (cytosol)
   Genes: PCC8801_0464

45. ATP:cytidine 5'-phosphotransferase, EC 2.7.1.48
   ATP + Cytidine -> ADP + CMP  (cytosol)
   Genes: PCC8801_0464

46. Carbon-dioxide:L-glutamine amido-ligase (ADP-forming,, EC 6.3.5.5
   H2O + 2 ATP + L-Glutamine + H2CO3 -> L-Glutamate + H+ + 2 ADP + Phosphate + Carbamoylphosphate  (cytosol)
   Genes: PCC8801_0628 and PCC8801_0381

47. Carbamoyl-phosphate:L-aspartate carbamoyltransferase, EC 2.1.3.2
   L-Aspartate + Carbamoylphosphate -> H+ + Phosphate + N-Carbamoyl-L-aspartate  (cytosol)
   Genes: PCC8801_3160

48. (S)-Dihydroorotate amidohydrolase, EC 3.5.2.3
   H2O + S-Dihydroorotate <-> H+ + N-Carbamoyl-L-aspartate  (cytosol)
   Genes: PCC8801_2202 or PCC8801_4419

49. Orotidine-5'-phosphate carboxy-lyase, EC 4.1.1.23
   H+ + Orotidylic acid -> CO2 + UMP  (cytosol)
   Genes: PCC8801_3908 or PCC8801_2296

50. 5-Methylcytosine aminohydrolase, EC 3.5.4.1
   H2O + H+ + 5-Methylcytosine <-> NH3 + Thymine  (cytosol)
   Genes: PCC8801_0485 or PCC8801_1952

51. (S)-Dihydroorotate:oxygen oxidoreductase, EC 1.3.3.1
   O2 + S-Dihydroorotate -> H2O2 + Orotate  (cytosol)
   Genes: PCC8801_0190 or PCC8801_1870

52. Orotidine-5'-phosphate:pyrophosphate phosphoribosyltransferase, EC 2.4.2.10
   PPi + Orotidylic acid <-> PRPP + Orotate  (cytosol)
   Genes: PCC8801_2296 or PCC8801_3572

53. UMP:pyrophosphate phosphoribosyltransferase, EC 2.4.2.9
   PRPP + Uracil -> PPi + UMP  (cytosol)
   Genes: (PCC8801_0887) or (PCC8801_0813)

54. Cytidine-5'-monophosphate phosphoribo(deoxyribo)hydrolase, EC 3.2.2.10
   H2O + CMP <-> Cytosine + ribose-5-phosphate  (cytosol)
   Genes: PCC8801_2111

55. Uracil hydro-lyase (adding D-ribose 5-phosphate), EC 4.2.1.70
   ribose-5-phosphate + Uracil -> H2O + Pseudouridine 5'-phosphate  (cytosol)
   Genes: PCC8801_1288 or PCC8801_0749

56. Cytosine aminohydrolase, EC 3.5.4.1
   H2O + H+ + Cytosine -> NH3 + Uracil  (cytosol)
   Genes: PCC8801_1952 or PCC8801_0485

Genes: PCC8801_2343, PCC8801_2188, PCC8801_2559, PCC8801_1080, PCC8801_0825, PCC8801_1366, PCC8801_0546, PCC8801_0628, PCC8801_0381, PCC8801_0199, PCC8801_3908, PCC8801_2296, PCC8801_0887, PCC8801_0813, PCC8801_1952, PCC8801_0485, PCC8801_1288, PCC8801_0749, PCC8801_3160, PCC8801_1242, PCC8801_0190, PCC8801_1870, PCC8801_3572, PCC8801_2202, PCC8801_4419, PCC8801_1250, PCC8801_1245, PCC8801_4301, PCC8801_4305, PCC8801_2111, PCC8801_0464

Subsystem: Pyrimidine metabolism